Pathway figure: miR526b and miR655 overexpressing cells showing significant down regulation of tumour suppressor gene phosphatase and tensin homolog (PTEN) mRNA expression
Paper: Mir526b and Mir655 Promote Tumour Associated Angiogenesis and Lymphangiogenesis in Breast Cancer. Stephanie Hunter, et al. Cancers (Basel). 2019 Jul;11(7):938. PMC6678879, F8
Automatic matches of the figure's words to Homo sapiens gene names (unchecked): PTEN, MT-CO2, MIR526B, MIR655

Caption: (A) miR526b and miR655 overexpressing cells showing significant down regulation of tumour suppressor gene phosphatase and tensin homolog (PTEN) mRNA expression. Data are represented as mean ± SD.; * (p < 0.05). (B) The proposed pathway of tumour associated angiogenesis and lymphangiogenesis promotion by miR655 and miR526b. miRNA over expressing cells are high in COX-2 expression, resulting in production of PGE2 and its subsequent release into the tumour microenvironment. PGE2 can signal through EP4 in both an autocrine and paracrine fashion. Signalling through EP4 on tumour cells stimulates ERK and PI3k/Akt signalling pathways, resulting in the upregulation of miR526b and miR655. Subsequently, miR526b and miR655 target tumour suppressor gene PTEN. Thus, the inhibitory effect of PTEN on hypoxia-inducible factor-1 (HIF-1a), as well as the PI3K/Akt pathway, is prevented by upregulation of these miRNAs. Without regulation, transcription factor HIF-1a promotes VEGFA, C, D transcription, and thus an overproduction of VEGFs and their subsequent release into the tumour microenvironment for both autocrine and paracrine signalling. VEGF molecules will bind to various VEGF receptor (VEGFR1, VEGFR2) molecules present on vascular endothelial cells (VECs) and lymphatic endothelial cells (LECs) to promote angiogenesis and lymphangiogenesis, respectively. In the absence PTEN’s regulation on PI3k/Akt pathway within the tumour cell, growth and proliferation is promoted.
